MNXR131885: ubiquitinyl hydrolase 1

Reaction: Ubiquitin fused C-terminal to tryptophan-alanine + H2O = Tryptophyl-Alanine + Ubiquitin
Not balanced or not checked.
EC numbers: 3.4.19.12 (ubiquitinyl hydrolase 1)

The same reaction in each source database:
- SABIO-RK 13253: H2O + Ubiquitin fused C-terminal to tryptophan-alanine = Ubiquitin + Trp-Ala
